Protein: Nlgn1 (neuroligin 1)
Species: Mus musculus
Database: PhosphoSitePlus regulatory sites
Protein type: Membrane protein, integral
UniProt: Q99K10

Modified sites with a known effect (3):
- T739 phosphorylation: CSPQRTTtNDLTHAP | function: intracellular localization | note: NL-1 mediated synaptogenesis, surface expression | PMID 24336150
- Y782 phosphorylation: RTACPPDyTLAMRRS | function: molecular association, regulation; intracellular localization | process: neural plasticity; cell differentiation, induced | protein binding: gephyrin (disrupted); PSD-95 (disrupted) | note: regulates AMPAR recruitment;  long-term potentiation (LTP), dendritic spine formation | PMID 30266896; 32324534
- S839 phosphorylation: HPHPHSHsTTRV___ | function: receptor recycling, inhibited; molecular association, regulation | process: endocytosis, induced | protein binding: PSD-95 (disrupted) | note: regulates spinogenesis and excitatory synaptic transmission | PMID 31138690
